FRE5 (SGD:S000005911)
GO-CAM causal activity model. Organism: Saccharomyces cerevisiae S288C.

Annotated activities:
- FRE5 has ferric-chelate reductase activity [PMID 9726978]
- FRE5 has no recorded biological process [GO_REF:0000015]
Other statements:
- FRE5 (located in mitochondrion) [PMID 14576278]